PRRs and their corresponding ligands
Immunopathogenesis of inflammatory bowel disease. David Q Shih, et al. World J Gastroenterol. 2008 Jan 21;14(3):390-400. PMC2679127, F2

PRRs and their corresponding ligands. Toll-like receptors on the cell membrane (TLR-1, -6, -10, and -11) and intracellular (TLR-7, -8, and -9) selectively bind to various bacterial, viral, or fungal components. A major convergent pathway is through myeloid differentiation primary response protein MyD88, which activates NF-κB. The death domain of MyD88 then recruits downstream IL-1 receptor-associated kinase (IRAK) to the receptor complex. IRAK is then autophosphorylated and in turn recruits TNF receptor-associated factor 6 (TRAF6). TRAF6 then activates kinases including NF-κB-inducing kinase (NIK) and mitogen-activated protein kinase/ERK kinase kinase 1 (MEKK1). Inhibitor of NF-κB degradation (IκB) is subsequently phosphorylated and degraded, resulting in NF-κB nuclear translocation. NF-κB then activate genes involved in inflammatory response including IL-1b, TNF, IL-6, IL-8, and ICAM1. Toll-inhibitory protein (Tollip) is one of the negative regulators of the innate immunity. Activation of typeI IFN (IFN-α/β) also has anti-inflammatory function in colitis.

Candidate Homo sapiens genes, from OCR of the figure and alias matching: TLR3, TLR6, TLR1, MYD88, TOLLIP, TLR5, TLR7, TRAF6, TLR9, NOD2, TLR10
